Organism: Aspergillus fumigatus (strain ATCC MYA-4609 / CBS 101355 / FGSC A1100 / Af293) (Neosartorya fumigata)

Member: Beta-mannosidase A, gene mndA, UniProt Q4WMS9, EC 3.2.1.25
  Hydrolysis of terminal, non-reducing beta-D-mannose residues in beta-D-mannosides.
  Location: Secreted
Member: Beta-mannosidase B, gene mndB, UniProt Q4WAH4, EC 3.2.1.25
  Hydrolysis of terminal, non-reducing beta-D-mannose residues in beta-D-mannosides.

Pathway: N-glycan degradation (glycan metabolism) in Aspergillus fumigatus (strain ATCC MYA-4609 / CBS 101355 / FGSC A1100 / Af293) (Neosartorya fumigata).
